Role of apoER2 signaling in antiphospholipid antibody (aPL) actions in platelets, endothelial cells, and trophoblasts
New Insights in the Pathophysiology of Antiphospholipid Syndrome. Anastasia Sacharidou, et al. Semin Thromb Hemost. 2018 Jul;44(5):475-482. PMC6333209, F1

Role of apoER2 signaling in antiphospholipid antibody (aPL) actions in platelets, endothelial cells, and trophoblasts. APL binding to the cell surface β2GPI triggers dimerization of the protein, which in turn associates with the first ligand-binding domain of apoER2. In platelets, the aPL–β2GPI complex binding causes phosphorylation of tyrosine residues of the receptor and dissociation from the adaptor molecule Dab-1, leading to the activation of downstream signaling pathway. In endothelial cells, engagement of apoER2 inactivates eNOS by decreasing the serine phosphorylation of the enzyme (peNOS↓). In trophoblasts, apoER2 mediates aPL-induced attenuation of Akt kinase by dephosphorylating the critical serine residue of the kinase (pAkt↓). These intracellular signaling pathways initiated by aPL–β2GPI engagement of apoER2 result in various cellular dysfunction, contributing thrombus formation, neointima hyperplasia, fetal loss, and intrauterine growth restriction (IUGR).

Automatic matches of the figure's words to Homo sapiens gene names (unchecked): DAB1, LRP8
